cAMP-dependent protein kinase catalytic subunit alpha (PRKACA, UniProt P17612)

Organism: Homo sapiens
EC: 2.7.11.11

Function
Phosphorylates a large number of substrates in the cytoplasm and the nucleus